An enzyme

Name of this enzyme: Transferred to
EC 1.14.1.4
